IG;OtherROBO
Organism: Homo sapiens
Source: Almen2009, classes

Members (4):
1. ROBO1, ROBO2, ROBO3, ROBO4